A KEGG ortholog group

[Reactions catalysed]
- Ethylene oxide + H2O <=> Ethylene glycol (R05842)
- 14,15-EET + H2O <=> 14,15-DHET (R07108)
- 11,12-EET + H2O <=> 11,12-DHET (R07109)
- 8,9-EET + H2O <=> 8,9-DHET (R07110)
- 5,6-EET + H2O <=> 5,6-DHET (R07111)

[Pathways]
- Arachidonic acid metabolism (map00590)
- Chloroalkane and chloroalkene degradation (map00625)
- Metabolic pathways (map01100)
- Microbial metabolism in diverse environments (map01120)
- Peroxisome (map04146)
- Cornified envelope formation (map04382)
- Chemical carcinogenesis - receptor activation (map05207)
- Chemical carcinogenesis - reactive oxygen species (map05208)

[Diseases]
- Familial hypercholesterolemia (H00155)

[Functional classification]
- KEGG Orthology (KO) > Brite Hierarchies > Protein families: metabolism > Protein phosphatases and associated proteins
- KEGG Orthology (KO) > Brite Hierarchies > Protein families: metabolism > Peptidases and inhibitors
- Enzymes > 3. Hydrolases > 3.1  Acting on ester bonds > 3.1.3  Phosphoric-monoester hydrolases > 3.1.3.76  lipid-phosphate phosphatase
- Enzymes > 3. Hydrolases > 3.3  Acting on ether bonds > 3.3.2  Ether hydrolases > 3.3.2.10  soluble epoxide hydrolase
- Protein phosphatases and associated proteins > HAD phosphatases > Other HAD phosphatases
- Peptidases and inhibitors > Serine peptidases > Family S33

The ortholog described above: soluble epoxide hydrolase / lipid-phosphate phosphatase
KEGG ortholog K08726
Symbol: EPHX2
EC: 3.3.2.10, 3.1.3.76

[Genes in model organisms]
- Homo sapiens (human): EPHX2
- Mus musculus (house mouse): Ephx2
- Rattus norvegicus (rat): Ephx2
- Danio rerio (zebrafish): ephx2

[Cross-references]
- GO: 0004301 0042577

[References]
- Newman JW et al. The soluble epoxide hydrolase encoded by EPXH2 is a bifunctional enzyme with novel lipid phosphate phosphatase activity. Proc Natl Acad Sci U S A 100:1558-63 (2003) doi:10.1073/pnas.0437724100
- Beetham JK et al. cDNA cloning and expression of a soluble epoxide hydrolase from human liver. Arch Biochem Biophys 305:197-201 (1993) PMID:8342951
